Reaction: 2,3-Dichloro-1,4-naphthoquinone + 2 NADPH = Dichloro-hydronaphthoquinone + 2 NADP(+)
Not balanced or not checked.
Compounds:
- 2,3-Dichloro-1,4-naphthoquinone (MNXM164077; sabiorkM:25678), C10H4Cl2O2, charge 0, SMILES O=C1C2=CC=CC=C2C(=O)C(Cl)=C1Cl
- NADPH (MNXM738702; chebi:57783), C21H26N7O17P3, charge -4, SMILES NC(=O)C1=CN([C@@H]2O[C@H](COP(=O)([O-])OP(=O)([O-])OC[C@H]3O[C@@H](N4C=NC5=C4N=CN=C5N)[C@H](OP(=O)([O-])[O-])[C@@H]3O)[C@@H](O)[C@H]2O)C=CC1
- Dichloro-hydronaphthoquinone (MNXM167635; sabiorkM:25708)
- NADP(+) (MNXM5; chebi:58349), C21H25N7O17P3, charge -3, SMILES NC(=O)C1=CC=C[N+]([C@@H]2O[C@H](COP(=O)([O-])OP(=O)([O-])OC[C@H]3O[C@@H](N4C=NC5=C4N=CN=C5N)[C@H](OP(=O)([O-])[O-])[C@@H]3O)[C@@H](O)[C@H]2O)=C1

The same reaction in each source database:
- SABIO-RK: 2 H+ + 2 NADPH + 2,3-Dichloro-1,4-naphthoquinone = 2 NADP+ + Dichloro-hydronaphthoquinone

Names: thioredoxin-disulfide reductase (NADPH)
EC numbers: 1.8.1.9 (thioredoxin-disulfide reductase (NADPH))
Source identifiers: SABIO-RK 10618
MetaNetX MNXR129884
